Source: MetaCyc pathway diagram

Processes:
1. acetyl-CoA + propanoate <=> acetate + propanoyl-CoA
   catalysed by: Pct
2. propanoyl-CoA + acetyl-CoA <=> 2-methylacetoacetyl-CoA + coenzyme A
   catalysed by: mitochondrial acetyl-CoA acetyltransferase (needs or is activated by K+ [mitochondrial matrix]); 3-ketoacyl-CoA thiolase / 3-oxoacyl CoA thiolase
3. 2-methylacetoacetyl-CoA + NADH + H+ => (2S,3S)-3-hydroxy-2-methylbutanoyl-CoA + NAD+
   catalysed by: 3-hydroxy-2-methylbutyryl-CoA dehydrogenase; 2-methylacetoacetyl-coenzyme A reductase (inhibited by acetyl-CoA [mitochondrial matrix])
4. (2S,3S)-3-hydroxy-2-methylbutanoyl-CoA <=> (E)-2-methylcrotonoyl-CoA + H2O
   catalysed by: Ech (inhibited by propanoyl-CoA, acetoacetyl-CoA, acetyl-CoA, 3-methylcrotonyl-CoA); short chain enoyl-CoA hydratase
5. (E)-2-methylcrotonoyl-CoA + a reduced electron-transfer flavoprotein => an oxidized electron-transfer flavoprotein + 2-methylbutanoyl-CoA + H+
   catalysed by: AcdH; 2-methylacyl-CoA dehydrogenase; 2-methyl branched-chain acyl-CoA dehydrogenase (needs or is activated by FAD) (inhibited by (E)-2-methylcrotonoyl-CoA, Hg2+, Ag2+, acetoacetyl-CoA)
6. H2O + 2-methylbutanoyl-CoA => coenzyme A + 2-methylbutanoate + H+

Pathway name: propanoate fermentation to 2-methylbutanoate

Identifier: PWY-5109
